Relations of Homo sapiens GNPDA2 in Recon X, through Pathway Commons
These relations were computed from reaction records, so a cited paper may support only one of the underlying steps.

GNPDA2 catalyses a step that follows the step catalysed by AMDHD2 [PMID 9438414, 9714720, 12616532, 12965206, 21073341, 22692205]; GFPT1 [PMID 1460020, 9438414, 9714720, 10198162, 11842094, 12616532 and 2 more]; GFPT2 [PMID 1460020, 9438414, 9714720, 10198162, 11842094, 12616532 and 2 more]; HK1 [PMID 9714720]; HK2 [PMID 9714720]; HK3 [PMID 9714720]; HKDC1 [PMID 9714720].
GNPDA2 catalyses a step that precedes the step catalysed by AKR1A1 [PMID 9714720, 12009299, 12669231]; AKR1B1 [PMID 9714720, 12009299, 12669231]; ALDH5A1 [PMID 4276999, 9714720, 11945275]; CTPS1 [PMID 9714720]; DCTD [PMID 7642519, 7685356, 9714720]; GFPT1 [PMID 1460020, 9438414, 9714720, 10198162, 11842094, 12616532 and 2 more]; GFPT2 [PMID 1460020, 9438414, 9714720, 10198162, 11842094, 12616532 and 2 more]; GLUL [PMID 8551033, 9359847, 9438414, 9714720, 12616532, 12965206 and 2 more]; GPI [PMID 819039, 2241164, 7989588, 8530082, 9438414, 9714720 and 5 more]; HIBCH [PMID 3888072, 9714720]; KIAA0319 [PMID 4276999, 9714720, 11945275]; LGSN [PMID 9714720]; MPI [PMID 3080572, 8307007, 9438414, 9525984, 9585601, 9714720 and 5 more]; PFKFB1 [PMID 2837207, 3052289, 7574501, 9438414, 9464277, 9714720 and 5 more]; PFKFB2 [PMID 2837207, 3052289, 7574501, 9438414, 9464277, 9714720 and 5 more]; PFKFB3 [PMID 2837207, 3052289, 7574501, 9438414, 9464277, 9714720 and 5 more]; PFKFB4 [PMID 2837207, 3052289, 7574501, 8830046, 9438414, 9464277 and 5 more]; PFKL [PMID 2960695, 6444721, 6451249, 7825568, 8117307, 9438414 and 4 more]; PFKM [PMID 2960695, 4241008, 6444721, 6451249, 7825568, 8117307 and 4 more]; PFKP [PMID 2960695, 4241008, 6444721, 6451249, 7825568, 8117307 and 4 more]; PNPO [PMID 6380540, 9714720]; RHBG [PMID 1417776, 8595899, 9714720, 10444453, 11024028, 12920597 and 2 more]; SLC12A1 [PMID 7629105, 8640224, 9714720, 10617769, 12657561, 12739168]; SLC12A4 [PMID 8663127, 9714720, 10187864, 10347194, 10600773, 12657561 and 1 more]; SLC12A6 [PMID 8663127, 9714720, 10187864, 10347194, 10600773, 12657561 and 1 more].
GNPDA2 catalyses a step that precedes the step catalysed by SLC12A7 [PMID 8663127, 9714720, 10187864, 10347194, 10600773, 12657561 and 1 more]; SLC24A2 [PMID 9478004, 9714720, 10484410, 10662833, 11294880, 12379639 and 1 more]; SLC9A1 [PMID 2536298, 2581505, 7631746, 8199403, 8595899, 9714720 and 2 more]; SLC9A2 [PMID 2536298, 2581505, 7631746, 8199403, 8595899, 9714720 and 2 more]; SLC9A3 [PMID 2536298, 2581505, 7631746, 8199403, 8595899, 9714720 and 2 more]; TALDO1 [PMID 9438414, 9714720, 11283793, 12616532, 12965206, 15877206 and 4 more]; TKT [PMID 9714720]; TKTL2 [PMID 9714720].
GNPDA2 controls consumption of D-glucosamine 6-phosphate [PMID 9714720].
GNPDA2 controls production of D-fructose 6-phosphate(2-) [PMID 9714720]; ammonium [PMID 9438414, 9714720, 12616532, 12965206].